Text mining of the figure suggests these Homo sapiens genes: BRAP, MATN1, EMP1, EMP2, NT5C2, CUX1, SLC25A1, OPN1LW, MFAP1, WDTC1

Caption: Nucleotide salvage pathway. Reactions not present in S. elongatus are indicated by dashed black arrows, essential reactions are indicated by red arrows, nonessential reactions are indicated by blue arrows, and those essential in the model but not analyzed in vivo are indicated by red-outlined arrows. Reactions important for nucleotide salvage are numbered as follows: 1, uricil phosphoribosyltransferase (UPPRT); 2, cytosine deaminase; 3, thymidine phosphorylase; 4, guanine phosphoribosyltransferase; 5, xanthine phosphoribosyltransferase; 6, hypoxanthine phosphoribosyltransferase; 7, and adenine phosphoribosyltransferase (ADPT). Reaction and metabolite abbreviations are given in BiGG format (bigg.ucsd.edu) and found in .
Paper: Unique attributes of cyanobacterial metabolism revealed by improved genome-scale metabolic modeling and essential gene analysis. Jared T. Broddrick, et al. Proc Natl Acad Sci U S A. 2016 Dec 20;113(51):E8344-E8353. PMC5187688, SF5
Pathway figure: Nucleotide salvage pathway
